Pathway enrichment analysis reveals PI3K/PTEN/AKT signalling and apoptosis pathway as the most significantly related pathway
Gene Signatures Stratify Computed Tomography Screening Detected Lung Cancer in High-Risk Populations. Jiangting Hu, et al. EBioMedicine. 2015 Aug;2(8):831-840. PMC4563137, Fig. 5

Pathway enrichment analysis reveals PI3K/PTEN/AKT signalling and apoptosis pathway as the most significantly related pathway. ITGB1 has higher level of expression in the late year tumours while FOXO1A has higher levels in the tumours detected at first two years.

Text mining of the figure suggests these Homo sapiens genes: GRB2, SOS1, BCAR1, SHC1, PIK3R1, PTEN, PTK2, ITGB1, PDPK1, ILK, AKT1, CDKN1B
